Farnesyl diphosphate biosynthesis in Candida albicans (strain SC5314 / ATCC MYA-2876) (Yeast)

Class: Isoprenoid biosynthesis

Sub-pathway: farnesyl diphosphate from geranyl diphosphate and isopentenyl diphosphate
Step 1 of 1: Farnesyl pyrophosphate synthase, gene ERG20 (CAALFM_C204580WA), UniProt A0A1D8PH78, EC 2.5.1.10, 2.5.1.1
  isopentenyl diphosphate + dimethylallyl diphosphate => (2E)-geranyl diphosphate + diphosphate [RHEA:22408] PMID:14653518
  isopentenyl diphosphate + (2E)-geranyl diphosphate => (2E,6E)-farnesyl diphosphate + diphosphate [RHEA:19361] PMID:14653518
  Cofactors: Mg(2+)
  Function: Farnesyl pyrophosphate synthase; part of the second module of ergosterol biosynthesis pathway that includes the middle steps of the pathway (PubMed:14653518). ERG20 catalyzes the sequential condensation of isopentenyl pyrophosphate with dimethylallyl pyrophosphate, and then with the resultant geranylpyrophosphate to the ultimate product farnesyl pyrophosphate (PubMed:14653518). The second module is carried out in the vacuole and involves the formation of farnesyl diphosphate, which is also an important intermediate in the biosynthesis of ubiquinone, dolichol, heme and prenylated proteins. Activity by the mevalonate kinase ERG12 first converts mevalonate into 5-phosphomevalonate. 5-phosphomevalonate is then further converted to 5-diphosphomevalonate by the phosphomevalonate kinase ERG8. The diphosphomevalonate decarboxylase MVD then produces isopentenyl diphosphate. The isopentenyl-diphosphate delta-isomerase IDI1 then catalyzes the 1,3-allylic rearrangement of the homoallylic substrate isopentenyl (IPP) to its highly electrophilic allylic isomer, dimethylallyl diphosphate (DMAPP). Finally the farnesyl diphosphate synthase ERG20 catalyzes the sequential condensation of isopentenyl pyrophosphate with dimethylallyl pyrophosphate, and then with the resultant geranylpyrophosphate to the ultimate product farnesyl pyrophosphate (Probable).
  Evidence for the pathway: experimental (PMID:14653518)
